Caption: Nitric oxide synthase (NOS) pathway of free radical production. NOX, NADPH oxidase; NOS, nitric oxide synthase; MPO, myeloperoxidase. In these oxidative processes, the following activities were reported: A. Inhibition of iNOS activity by paepalantine, esculetin, esculin, auraptene, and collinin; B. Reduction of NO release by isomeranzin and esculin.
Paper: Coumarin Derivatives in Inflammatory Bowel Disease. Luiz C. Di Stasi. Molecules. 2021 Jan;26(2):422. PMC7830946, Figure 6
Pathway figure: Nitric oxide synthase (NOS) pathway of free radical production
